2,2',4,4',5-brominated diphenyl ether
Ursus maritimus, Comparative Toxicogenomics Database, MeSH C477694

2,2',4,4',5-brominated diphenyl ether results in increased activity of protein:
- PPARG (PMID 27602593)
